di-n-butyl-2,2-dichlorovinyl phosphate
Rattus norvegicus, Comparative Toxicogenomics Database, MeSH C053753

Di-n-butyl-2,2-dichlorovinyl phosphate results in decreased activity of protein:
- Pnpla6 (PMID 1412529)
